# (Gal)4 (GlcNAc)5 (Man)3
KEGG glycan G04199

[Properties]
Mass: 2169
Composition: (Gal)4 (GlcNAc)5 (Man)3

[Cross-references]
CCSD
GlyTouCan: G85838ZJ
JCGGDB: JCGG-STR010768
